EAR1 (SGD:S000004781)
GO-CAM causal activity model. Organism: Saccharomyces cerevisiae S288C.

Annotated activities:
- EAR1 acts in protein transport to vacuole involved in ubiquitin-dependent protein catabolic process via the multivesicular body sorting pathway [PMID 18367543]
Other statements:
- EAR1 (located in endoplasmic reticulum) [PMID 26928762]
- EAR1 (located in endosome) [PMID 14562095]